HIP1R: pathway-derived functional interactions
Reactome functional interaction network. Organism: Homo sapiens.

HIP1R is functionally linked, without direction, to [same complex, shared input] AAK1, ACTR2, ACTR3, ADRB2, AGFG1, AMPH, AP2A1, AP2A2, AP2B1, AP2M1, AP2S1, APOB, AREG, ARPC1A, ARPC2, ARPC3, ARPC4, ARPC5, ARRB1, ARRB2, AVP, AVPR2, BIN1, BTC, CBL, CD3D, CD3G, CD4, CFTR, CHRM2, CLTA, CLTB, CLTC, CLTCL1, CTTN, DAB2, DNAJC6, DNM2, DVL2, EGF, EGFR, EPGN, EPN1, EPN2, EPS15, EPS15L1, EREG, FNBP1, FNBP1L, FZD4, GAK, GAPVD1, GRB2, HBEGF, HGS, HIP1, HSPA8, IGF2R, IL7R, ITSN1, KIAA0319, LDLR, LDLRAP1, LRP2, M6PR, NECAP1, OCRL, PACSIN2, PICALM, RAB5A, REPS1, REPS2, RPS27A, SCARB2, SGIP1, SH3GL2, SH3KBP1, SLC18A3, SLC2A8, SNX9, STAM, STAM2, STON2, SYNJ1, SYNJ2, SYT1, SYT2, SYT9, TF, TFRC, TGFA, TGOLN2, TRIP10, UBA52, UBB, UBC, VAMP2, VAMP3, VAMP4, VAMP7, VAMP8, WASL, WNT5A.